Pathway figure: Proposed IrrB-regulated networks in MSR-1 cells
Paper: Iron Response Regulator Protein IrrB in Magnetospirillum gryphiswaldense MSR-1 Helps Control the Iron/Oxygen Balance, Oxidative Stress Tolerance, and Magnetosome Formation. Qing Wang, et al. Appl Environ Microbiol. 2015 Dec;81(23):8044-8053. PMC4651088, F6

Caption: Proposed IrrB-regulated networks in MSR-1 cells. Under high-iron conditions, IrrB indirectly regulates genes for heme biosynthesis (hemA, hemB, hemC), iron storage (bfrA, bfrB), and an unknown pathway. Under low-iron conditions, IrrB regulates genes for iron transport (bhuA), Fe-S cluster assembly (sufA), and nitrogenase metallocluster biosynthesis (nifS, nifU).
